Reaction catalysed:
- (E)-coniferaldehyde + NADP(+) + H2O = (E)-ferulate + NADPH + 2 H(+)
- (E)-coniferaldehyde + NAD(+) + H2O = (E)-ferulate + NADH + 2 H(+)
Rhea reactions: (E)-coniferaldehyde + NADP(+) + H2O = (E)-ferulate + NADPH + 2 H(+) (RHEA:23964); (E)-coniferaldehyde + NAD(+) + H2O = (E)-ferulate + NADH + 2 H(+) (RHEA:23968)

Swiss-Prot proteins (3 in 3 organisms):
- Caulobacter vibrioides (strain ATCC 19089 / CIP 103742 / CB 15) (Caulobacter crescentus): calB (Q9A777)
- Pseudomonas aeruginosa (strain ATCC 15692 / DSM 22644 / CIP 104116 / JCM 14847 / LMG 12228 / 1C / PRS 101 / PAO1): calB (Q9I6C8)
- Pseudomonas sp. (strain HR199 / DSM 7063): calB (O86447)

This is EC 1.2.1.68, coniferyl-aldehyde dehydrogenase.
Class: Oxidoreductases (EC 1.-.-.-) > Acting on the aldehyde or oxo group of donors (EC 1.2.-.-) > With NAD(+) or NADP(+) as acceptor (EC 1.2.1.-)
Comments:
- Also oxidizes other aromatic aldehydes, but not aliphatic aldehydes.
